ModE regulon
Acidovorax avenae subsp. citrulli AAC00-1, RegPrecise 3

Biological process: Molybdenum homeostasis
Effector: Molybdate
Regulator family: ModE
Regulator locus tag: Aave_2030
Regulog: ModE - Comamonadaceae
Regulator type: Transcription factor
Regulation mode: repressor (activator)
Size: 3 genes in 1 operons
Method: comparative genomics reconstruction; positions are relative to the first gene's start codon

Regulated operons:
Operon modA-modB-modC
  Site: CGCTATTCAGTCGATGAATAGCG at -13 (score 7.3)
  modA (Aave_2028): Molybdate ABC transporter, substrate-binding protein
  modB (Aave_2027): Molybdate ABC transporter, permease protein
  modC (Aave_2026): Molybdate ABC transporter, ATP-binding protein
